BPIFB4 (Homo sapiens): relations recorded in Comparative Toxicogenomics Database

BPIFB4 is affected by 4,4'-sulfonyldiphenol [PMID 27685785]; benzo[a]pyrene [PMID 27901495]; triphenyl phosphate [PMID 28934090]; troglitazone [PMID 28934090]; valproic acid [PMID 29154799].